# PURB
Organism: Homo sapiens
Identifier: Q96QR8
Protein name: Transcriptional regulator protein Pur-beta

Regulation collected from pathway and interaction resources:
1. ATM (Serine-protein kinase ATM) acts on PURB [SPIKE; PMID 17525332]
2. AR (Androgen receptor) regulates transcription of PURB [HTRIdb; PMID 20610535]

Intercellular roles and location: intracellular